Curated lipid reactions of one Escherichia coli K-12 enzyme (SwissLipids):

- 1 (3R)-hydroxytetradecanoyl-[ACP] + 1 UDP-3-O-[(3R)-3-hydroxytetradecanoyl]-alpha-D-glucosamine => 1 UDP-2-N,3-O-bis[(3R)-3-hydroxytetradecanoyl]-alpha-D-glucosamine + 1 holo-[ACP] + 1 H+ [RHEA:17818]

Together, these records describe lpxD (UDP-3-O-(3-hydroxymyristoyl)glucosamine N-acyltransferase, P21645), Escherichia coli K-12.